A compound

Properties
* Formula: C45H68N7O18P3S
* Exact mass: 1119.3554
* Mol weight: 1120.05

Reactions
* 7alpha-Hydroxy-3-oxochol-4-en-24-oyl-CoA <=> this compound + H2O (R11566, EC 4.2.1.106)
* 3-Oxochol-4-en-24-oyl-CoA + NAD+ <=> this compound + NADH + H+ (R12106, EC 1.3.1.114)

The compound described above: 3-Oxochola-4,6-dien-24-oyl-CoA
KEGG compound C21472
Also called: 3-Oxo-Delta4,6-lithocholyl-CoA

Cross-references
* PubChem: 329970424
